RHEA:22120: succinate--CoA ligase (GDP-forming) (part 2 of 3)

- Deinococcus deserti (strain DSM 17065 / CIP 109153 / LMG 22923 / VCD115): sucC, Succinate--CoA ligase [ADP-forming] subunit beta (C1CV60; physiological direction right-to-left; by sequence model)
- Deinococcus geothermalis (strain DSM 11300 / CIP 105573 / AG-3a): sucC, Succinate--CoA ligase [ADP-forming] subunit beta (Q1IZE7; physiological direction right-to-left; by sequence model)
- Deinococcus radiodurans (strain ATCC 13939 / DSM 20539 / JCM 16871 / CCUG 27074 / LMG 4051 / NBRC 15346 / NCIMB 9279 / VKM B-1422 / R1): sucC, Succinate--CoA ligase [ADP-forming] subunit beta (Q9RUY3; physiological direction right-to-left; by sequence model)
- Delftia acidovorans (strain DSM 14801 / SPH-1): sucC, Succinate--CoA ligase [ADP-forming] subunit beta (A9BQA5; physiological direction right-to-left; by sequence model)
- Desulfatibacillum aliphaticivorans: sucC, Succinate--CoA ligase [ADP-forming] subunit beta (B8FLW6; physiological direction right-to-left; by sequence model)
- Desulforapulum autotrophicum (strain ATCC 43914 / DSM 3382 / VKM B-1955 / HRM2) (Desulfobacterium autotrophicum): sucC, Succinate--CoA ligase [ADP-forming] subunit beta (C0QLM0; physiological direction right-to-left; by sequence model)
- Desulfosudis oleivorans (strain DSM 6200 / JCM 39069 / Hxd3) (Desulfococcus oleovorans): sucC, Succinate--CoA ligase [ADP-forming] subunit beta (A8ZRW7; physiological direction right-to-left; by sequence model)
- Desulfotalea psychrophila (strain LSv54 / DSM 12343): sucC, Succinate--CoA ligase [ADP-forming] subunit beta (Q6ARL2; physiological direction right-to-left; by sequence model)
- Desulfurococcus amylolyticus (strain DSM 18924 / JCM 16383 / VKM B-2413 / 1221n) (Desulfurococcus kamchatkensis): sucC, Succinate--CoA ligase [ADP-forming] subunit beta (B8D5I6; physiological direction right-to-left; by sequence model)
- Dichelobacter nodosus (strain VCS1703A): sucC, Succinate--CoA ligase [ADP-forming] subunit beta (A5EX54; physiological direction right-to-left; by sequence model)
- Dictyostelium discoideum (Social amoeba): scsA, Succinate--CoA ligase [ADP/GDP-forming] subunit alpha, mitochondrial (P36967; curator inference; PMID:8448193); scsB, Succinate--CoA ligase [GDP-forming] subunit beta, mitochondrial (Q869S7; by sequence model)
- Drosophila melanogaster (Fruit fly): Scsalpha1, Succinate--CoA ligase [ADP/GDP-forming] subunit alpha, mitochondrial (Q94522; by sequence model)
- Ectopseudomonas mendocina (strain ymp) (Pseudomonas mendocina): sucC, Succinate--CoA ligase [ADP-forming] subunit beta (A4XV90; physiological direction right-to-left; by sequence model)
- Edwardsiella ictaluri (strain 93-146): sucC, Succinate--CoA ligase [ADP-forming] subunit beta (C5BEM7; physiological direction right-to-left; by sequence model)
- Ehrlichia canis (strain Jake): sucC, Succinate--CoA ligase [ADP-forming] subunit beta (Q3YSV6; physiological direction right-to-left; by sequence model)
- Ehrlichia chaffeensis (strain ATCC CRL-10679 / Arkansas): sucC, Succinate--CoA ligase [ADP-forming] subunit beta (Q2GFL7; physiological direction right-to-left; by sequence model)
- Ehrlichia ruminantium (strain Gardel): sucC, Succinate--CoA ligase [ADP-forming] subunit beta (Q5FH54; physiological direction right-to-left; by sequence model)
- Ehrlichia ruminantium (strain Welgevonden): sucC, Succinate--CoA ligase [ADP-forming] subunit beta (Q5HC25; physiological direction right-to-left; by sequence model)
- Ehrlichia sennetsu (strain ATCC VR-367 / Miyayama) (Neorickettsia sennetsu): sucC, Succinate--CoA ligase [ADP-forming] subunit beta (Q2GEF1; physiological direction right-to-left; by sequence model)
- Enterobacter sp. (strain 638): sucC, Succinate--CoA ligase [ADP-forming] subunit beta (A4W879; physiological direction right-to-left; by sequence model)
- Erwinia tasmaniensis (strain DSM 17950 / CFBP 7177 / CIP 109463 / NCPPB 4357 / Et1/99): sucC, Succinate--CoA ligase [ADP-forming] subunit beta (B2VBR6; physiological direction right-to-left; by sequence model)
- Erythrobacter litoralis (strain HTCC2594): sucC, Succinate--CoA ligase [ADP-forming] subunit beta (Q2N695; physiological direction right-to-left; by sequence model)
- Escherichia coli (strain 55989 / EAEC): sucC, Succinate--CoA ligase [ADP-forming] subunit beta (B7LAD4; physiological direction right-to-left; by sequence model)
- Escherichia coli (strain ATCC 8739 / DSM 1576 / NBRC 3972 / NCIMB 8545 / WDCM 00012 / Crooks): sucC, Succinate--CoA ligase [ADP-forming] subunit beta (B1IY02; physiological direction right-to-left; by sequence model)
- Escherichia coli (strain K12 / DH10B): sucC, Succinate--CoA ligase [ADP-forming] subunit beta (B1X6Q8; physiological direction right-to-left; by sequence model)
- Escherichia coli (strain K12 / MC4100 / BW2952): sucC, Succinate--CoA ligase [ADP-forming] subunit beta (C4ZWK2; physiological direction right-to-left; by sequence model)
- Escherichia coli (strain SE11): sucC, Succinate--CoA ligase [ADP-forming] subunit beta (B6I7Z9; physiological direction right-to-left; by sequence model)
- Escherichia coli (strain SMS-3-5 / SECEC): sucC, Succinate--CoA ligase [ADP-forming] subunit beta (B1LLG1; physiological direction right-to-left; by sequence model)
- Escherichia coli O139:H28 (strain E24377A / ETEC): sucC, Succinate--CoA ligase [ADP-forming] subunit beta (A7ZJA8; physiological direction right-to-left; by sequence model)
- Escherichia coli O157:H7: sucC, Succinate--CoA ligase [ADP-forming] subunit beta (P0A838; physiological direction right-to-left; by sequence model); sucD, Succinate--CoA ligase [ADP-forming] subunit alpha (P0AGF1; physiological direction right-to-left; by sequence model)
- Escherichia coli O157:H7 (strain EC4115 / EHEC): sucC, Succinate--CoA ligase [ADP-forming] subunit beta (B5YQR7; physiological direction right-to-left; by sequence model)
- Escherichia coli O17:K52:H18 (strain UMN026 / ExPEC): sucC, Succinate--CoA ligase [ADP-forming] subunit beta (B7N9W6; physiological direction right-to-left; by sequence model)
- Escherichia coli O6:H1 (strain CFT073 / ATCC 700928 / UPEC): sucC, Succinate--CoA ligase [ADP-forming] subunit beta (P0A837; physiological direction right-to-left; by sequence model); sucD, Succinate--CoA ligase [ADP-forming] subunit alpha (P0AGF0; physiological direction right-to-left; by sequence model)
- Escherichia coli O7:K1 (strain IAI39 / ExPEC): sucC, Succinate--CoA ligase [ADP-forming] subunit beta (B7NMS9; physiological direction right-to-left; by sequence model)
- Escherichia coli O8 (strain IAI1): sucC, Succinate--CoA ligase [ADP-forming] subunit beta (B7M5P1; physiological direction right-to-left; by sequence model)
- Escherichia coli O9:H4 (strain HS): sucC, Succinate--CoA ligase [ADP-forming] subunit beta (A7ZXY8; physiological direction right-to-left; by sequence model)
- Exiguobacterium artemiae (strain DSM 17290 / CCUG 55495 / CIP 109462 / JCM 13490 / 255-15) (Exiguobacterium sibiricum): sucC, Succinate--CoA ligase [ADP-forming] subunit beta (B1YIL7; physiological direction right-to-left; by sequence model)
- Exiguobacterium sp. (strain ATCC BAA-1283 / AT1b): sucC, Succinate--CoA ligase [ADP-forming] subunit beta (C4L610; physiological direction right-to-left; by sequence model)
- Flavobacterium johnsoniae (strain ATCC 17061 / DSM 2064 / JCM 8514 / BCRC 14874 / CCUG 350202 / NBRC 14942 / NCIMB 11054 / UW101) (Cytophaga johnsonae): sucC, Succinate--CoA ligase [ADP-forming] subunit beta (A5FHX8; physiological direction right-to-left; by sequence model)
- Flavobacterium psychrophilum (strain ATCC 49511 / DSM 21280 / CIP 103535 / JIP02/86): sucC, Succinate--CoA ligase [ADP-forming] subunit beta (A6GY30; physiological direction right-to-left; by sequence model)
- Francisella philomiragia subsp. philomiragia (strain ATCC 25017 / CCUG 19701 / FSC 153 / O#319-036): sucC, Succinate--CoA ligase [ADP-forming] subunit beta (B0TZ23; physiological direction right-to-left; by sequence model)
- Francisella tularensis subsp. holarctica (strain FTNF002-00 / FTA): sucC, Succinate--CoA ligase [ADP-forming] subunit beta (A7NDR1; physiological direction right-to-left; by sequence model)
- Francisella tularensis subsp. holarctica (strain LVS): sucC, Succinate--CoA ligase [ADP-forming] subunit beta (Q2A253; physiological direction right-to-left; by sequence model)
- Francisella tularensis subsp. holarctica (strain OSU18): sucC, Succinate--CoA ligase [ADP-forming] subunit beta (Q0BKS4; physiological direction right-to-left; by sequence model)
- Francisella tularensis subsp. mediasiatica (strain FSC147): sucC, Succinate--CoA ligase [ADP-forming] subunit beta (B2SDM1; physiological direction right-to-left; by sequence model)
- Francisella tularensis subsp. novicida (strain ATCC 15482 / CCUG 33449 / U112): sucC, Succinate--CoA ligase [ADP-forming] subunit beta (A0Q5H4; physiological direction right-to-left; by sequence model)
- Francisella tularensis subsp. tularensis (strain FSC 198): sucC, Succinate--CoA ligase [ADP-forming] subunit beta (Q14IV5; physiological direction right-to-left; by sequence model)
- Francisella tularensis subsp. tularensis (strain SCHU S4 / Schu 4): sucC, Succinate--CoA ligase [ADP-forming] subunit beta (Q5NHF3; physiological direction right-to-left; by sequence model)
- Francisella tularensis subsp. tularensis (strain WY96-3418): sucC, Succinate--CoA ligase [ADP-forming] subunit beta (A4IZC2; physiological direction right-to-left; by sequence model)
- Frankia casuarinae (strain DSM 45818 / CECT 9043 / HFP020203 / CcI3): sucC, Succinate--CoA ligase [ADP-forming] subunit beta (Q2JFA7; physiological direction right-to-left; by sequence model)
- Gemmatimonas aurantiaca (strain DSM 14586 / JCM 11422 / NBRC 100505 / T-27): sucC, Succinate--CoA ligase [ADP-forming] subunit beta (C1A8X8; physiological direction right-to-left; by sequence model)
- Geobacillus kaustophilus (strain HTA426): sucC, Succinate--CoA ligase [ADP-forming] subunit beta (Q5L0N7; physiological direction right-to-left; by sequence model)
- Geobacillus sp. (strain WCH70): sucC, Succinate--CoA ligase [ADP-forming] subunit beta (C5D8V2; physiological direction right-to-left; by sequence model)
- Geobacillus thermodenitrificans (strain NG80-2): sucC, Succinate--CoA ligase [ADP-forming] subunit beta (A4IM83; physiological direction right-to-left; by sequence model)
- Geobacter sulfurreducens (strain ATCC 51573 / DSM 12127 / PCA): sucC, Succinate--CoA ligase [ADP-forming] subunit beta (Q74EA5; physiological direction right-to-left; by sequence model)
- Gillisella ampelina (strain ATCC BAA-846 / DSM 112012 / S4) (Agrobacterium vitis): sucC, Succinate--CoA ligase [ADP-forming] subunit beta (B9JTS8; physiological direction right-to-left; by sequence model)
- Glaesserella parasuis serovar 5 (strain SH0165) (Haemophilus parasuis): sucC, Succinate--CoA ligase [ADP-forming] subunit beta (B8F4Q2; physiological direction right-to-left; by sequence model)
- Haemophilus influenzae (strain 86-028NP): sucC, Succinate--CoA ligase [ADP-forming] subunit beta (Q4QLA3; physiological direction right-to-left; by sequence model)
- Haemophilus influenzae (strain ATCC 51907 / DSM 11121 / KW20 / Rd): sucC, Succinate--CoA ligase [ADP-forming] subunit beta (P45101; physiological direction right-to-left; by sequence model); sucD, Succinate--CoA ligase [ADP-forming] subunit alpha (P45102; physiological direction right-to-left; by sequence model)
- Haemophilus influenzae (strain PittEE): sucC, Succinate--CoA ligase [ADP-forming] subunit beta (A5UCR4; physiological direction right-to-left; by sequence model)
- Haemophilus influenzae (strain PittGG): sucC, Succinate--CoA ligase [ADP-forming] subunit beta (A5UIW0; physiological direction right-to-left; by sequence model)
- Hahella chejuensis (strain KCTC 2396): sucC, Succinate--CoA ligase [ADP-forming] subunit beta (Q2SD35; physiological direction right-to-left; by sequence model)
- Halalkalibacterium halodurans (strain ATCC BAA-125 / DSM 18197 / FERM 7344 / JCM 9153 / C-125) (Bacillus halodurans): sucC, Succinate--CoA ligase [ADP-forming] subunit beta (Q9KA20; physiological direction right-to-left; by sequence model)
- Haloarcula marismortui (strain ATCC 43049 / DSM 3752 / JCM 8966 / VKM B-1809) (Halobacterium marismortui): sucC, Succinate--CoA ligase [ADP-forming] subunit beta (Q5V4Q4; physiological direction right-to-left; by sequence model)
- Halobacterium salinarum (strain ATCC 29341 / DSM 671 / R1): sucC, Succinate--CoA ligase [ADP-forming] subunit beta (B0R5U5; physiological direction right-to-left; by sequence model)
- Halobacterium salinarum (strain ATCC 700922 / JCM 11081 / NRC-1) (Halobacterium halobium): sucC, Succinate--CoA ligase [ADP-forming] subunit beta (Q9HPP1; physiological direction right-to-left; by sequence model)
- Halorhodospira halophila (strain DSM 244 / SL1) (Ectothiorhodospira halophila (strain DSM 244 / SL1)): sucC, Succinate--CoA ligase [ADP-forming] subunit beta (A1WZ92; physiological direction right-to-left; by sequence model)
- Halorubrum lacusprofundi (strain ATCC 49239 / DSM 5036 / JCM 8891 / ACAM 34): sucC, Succinate--CoA ligase [ADP-forming] subunit beta (B9LRR0; physiological direction right-to-left; by sequence model)
- Hamiltonella defensa subsp. Acyrthosiphon pisum (strain 5AT): sucC, Succinate--CoA ligase [ADP-forming] subunit beta (C4K7D7; physiological direction right-to-left; by sequence model)
- Herminiimonas arsenicoxydans: sucC, Succinate--CoA ligase [ADP-forming] subunit beta (A4G230; physiological direction right-to-left; by sequence model)
- Herpetosiphon aurantiacus (strain ATCC 23779 / DSM 785 / 114-95): sucC, Succinate--CoA ligase [ADP-forming] subunit beta (A9B0I2; physiological direction right-to-left; by sequence model)
- Histophilus somni (strain 129Pt) (Haemophilus somnus): sucC, Succinate--CoA ligase [ADP-forming] subunit beta (Q0I3A8; physiological direction right-to-left; by sequence model)
- Histophilus somni (strain 2336) (Haemophilus somnus): sucC, Succinate--CoA ligase [ADP-forming] subunit beta (B0UUF3; physiological direction right-to-left; by sequence model)
- Hydrogenobaculum sp. (strain Y04AAS1): sucC, Succinate--CoA ligase [ADP-forming] subunit beta (B4U901; physiological direction right-to-left; by sequence model)
- Hydrogenovibrio crunogenus (strain DSM 25203 / XCL-2) (Thiomicrospira crunogena): sucC, Succinate--CoA ligase [ADP-forming] subunit beta (Q31FV4; physiological direction right-to-left; by sequence model)
- Hyphomonas neptunium (strain ATCC 15444): sucC, Succinate--CoA ligase [ADP-forming] subunit beta (Q0C5F3; physiological direction right-to-left; by sequence model)
- Idiomarina loihiensis (strain ATCC BAA-735 / DSM 15497 / L2-TR): sucC, Succinate--CoA ligase [ADP-forming] subunit beta (Q5QU21; physiological direction right-to-left; by sequence model)
- Ignicoccus hospitalis (strain KIN4/I / DSM 18386 / JCM 14125): sucC, Succinate--CoA ligase [ADP-forming] subunit beta (A8A8L8; physiological direction right-to-left; by sequence model)
- Jannaschia sp. (strain CCS1): sucC, Succinate--CoA ligase [ADP-forming] subunit beta (Q28U74; physiological direction right-to-left; by sequence model)
- Janthinobacterium sp. (strain Marseille) (Minibacterium massiliensis): sucC, Succinate--CoA ligase [ADP-forming] subunit beta (A6SUY3; physiological direction right-to-left; by sequence model)
- Klebsiella pneumoniae subsp. pneumoniae (strain ATCC 700721 / MGH 78578): sucC, Succinate--CoA ligase [ADP-forming] subunit beta (A6T6F6; physiological direction right-to-left; by sequence model)
- Klebsiella variicola (strain 342) (Klebsiella pneumoniae): sucC, Succinate--CoA ligase [ADP-forming] subunit beta (B5XZD1; physiological direction right-to-left; by sequence model)
- Kocuria rhizophila (strain ATCC 9341 / DSM 348 / NBRC 103217 / DC2201): sucC, Succinate--CoA ligase [ADP-forming] subunit beta (B2GM49; physiological direction right-to-left; by sequence model)
- Koribacter versatilis (strain Ellin345): sucC, Succinate--CoA ligase [ADP-forming] subunit beta (Q1IJS5; physiological direction right-to-left; by sequence model)
- Laribacter hongkongensis (strain HLHK9): sucC, Succinate--CoA ligase [ADP-forming] subunit beta (C1DB55; physiological direction right-to-left; by sequence model)
- Legionella pneumophila (strain Corby): sucC, Succinate--CoA ligase [ADP-forming] subunit beta (A5IH21; physiological direction right-to-left; by sequence model)
- Legionella pneumophila (strain Lens): sucC, Succinate--CoA ligase [ADP-forming] subunit beta (Q5WZ04; physiological direction right-to-left; by sequence model)
- Legionella pneumophila (strain Paris): sucC, Succinate--CoA ligase [ADP-forming] subunit beta (Q5X7K6; physiological direction right-to-left; by sequence model)
- Leifsonia xyli subsp. xyli (strain CTCB07): sucC, Succinate--CoA ligase [ADP-forming] subunit beta (Q6AD57; physiological direction right-to-left; by sequence model)
- Leptospira biflexa serovar Patoc (strain Patoc 1 / Ames): sucC, Succinate--CoA ligase [ADP-forming] subunit beta (B0SAP0; physiological direction right-to-left; by sequence model)
- Leptospira borgpetersenii serovar Hardjo-bovis (strain JB197): sucC, Succinate--CoA ligase [ADP-forming] subunit beta (Q04QS3; physiological direction right-to-left; by sequence model)
- Leptospira borgpetersenii serovar Hardjo-bovis (strain L550): sucC, Succinate--CoA ligase [ADP-forming] subunit beta (Q053V6; physiological direction right-to-left; by sequence model)
- Leptospira interrogans serogroup Icterohaemorrhagiae serovar Lai (strain 56601): sucC, Succinate--CoA ligase [ADP-forming] subunit beta (Q8F746; physiological direction right-to-left; by sequence model)
- Leptospira interrogans serogroup Icterohaemorrhagiae serovar copenhageni (strain Fiocruz L1-130): sucC, Succinate--CoA ligase [ADP-forming] subunit beta (Q72PA2; physiological direction right-to-left; by sequence model)
- Macrococcoides caseolyticum (strain JCSC5402) (Macrococcus caseolyticus): sucC, Succinate--CoA ligase [ADP-forming] subunit beta (B9EBC7; physiological direction right-to-left; by sequence model)
- Mannheimia succiniciproducens (strain KCTC 0769BP / MBEL55E): sucC, Succinate--CoA ligase [ADP-forming] subunit beta (Q65SV1; physiological direction right-to-left; by sequence model)
- Maricaulis maris (strain MCS10) (Caulobacter maris): sucC, Succinate--CoA ligase [ADP-forming] subunit beta (Q0AKU3; physiological direction right-to-left; by sequence model)
- Marinobacter nauticus (strain ATCC 700491 / DSM 11845 / VT8) (Marinobacter aquaeolei): sucC, Succinate--CoA ligase [ADP-forming] subunit beta (A1TZS9; physiological direction right-to-left; by sequence model)
- Marinomonas sp. (strain MWYL1): sucC, Succinate--CoA ligase [ADP-forming] subunit beta (A6VZ30; physiological direction right-to-left; by sequence model)
- Mesorhizobium japonicum (strain LMG 29417 / CECT 9101 / MAFF 303099) (Mesorhizobium loti (strain MAFF 303099)): sucC, Succinate--CoA ligase [ADP-forming] subunit beta (Q98EC5; physiological direction right-to-left; by sequence model)
- Methanocaldococcus jannaschii (strain ATCC 43067 / DSM 2661 / JAL-1 / JCM 10045 / NBRC 100440) (Methanococcus jannaschii): sucC, Succinate--CoA ligase [ADP-forming] subunit beta (Q57663; physiological direction right-to-left; by sequence model); sucD, Succinate--CoA ligase [ADP-forming] subunit alpha (Q58643; physiological direction right-to-left; by sequence model)
- Methanothermobacter thermautotrophicus (strain ATCC 29096 / DSM 1053 / JCM 10044 / NBRC 100330 / Delta H) (Methanobacterium thermoautotrophicum): sucD, Succinate--CoA ligase [ADP-forming] subunit alpha (O26663; physiological direction right-to-left; by sequence model); sucC, Succinate--CoA ligase [ADP-forming] subunit beta (O27115; physiological direction right-to-left; by sequence model)
- Methylobacillus flagellatus (strain ATCC 51484 / DSM 6875 / VKM B-1610 / KT): sucC, Succinate--CoA ligase [ADP-forming] subunit beta (Q1H031; physiological direction right-to-left; by sequence model)
- Micrococcus luteus (strain ATCC 4698 / DSM 20030 / JCM 1464 / CCM 169 / CCUG 5858 / IAM 1056 / NBRC 3333 / NCIMB 9278 / NCTC 2665 / VKM Ac-2230) (Micrococcus lysodeikticus): sucC, Succinate--CoA ligase [ADP-forming] subunit beta (C5C916; physiological direction right-to-left; by sequence model)
- Mus musculus (Mouse): Suclg1, Succinate--CoA ligase [ADP/GDP-forming] subunit alpha, mitochondrial (Q9WUM5; by sequence model); Suclg2, Succinate--CoA ligase [GDP-forming] subunit beta, mitochondrial (Q9Z2I8; by sequence model)
- Mycobacterium avium (strain 104): sucC, Succinate--CoA ligase [ADP-forming] subunit beta (A0QBP0; physiological direction right-to-left; by sequence model)
- Mycobacterium bovis (strain ATCC BAA-935 / AF2122/97): sucD, Succinate--CoA ligase [ADP-forming] subunit alpha (Q7U0Z0; physiological direction right-to-left; by sequence model); sucC, Succinate--CoA ligase [ADP-forming] subunit beta (Q7U0Z1; physiological direction right-to-left; by sequence model)
- Mycobacterium bovis (strain BCG / Pasteur 1173P2): sucC, Succinate--CoA ligase [ADP-forming] subunit beta (A1KH85; physiological direction right-to-left; by sequence model)
- Mycobacterium bovis (strain BCG / Tokyo 172 / ATCC 35737 / TMC 1019): sucC, Succinate--CoA ligase [ADP-forming] subunit beta (C1ALT7; physiological direction right-to-left; by sequence model)
- Mycobacterium leprae (strain Br4923): sucC, Succinate--CoA ligase [ADP-forming] subunit beta (B8ZU00; physiological direction right-to-left; by sequence model)
- Mycobacterium leprae (strain TN): sucC, Succinate--CoA ligase [ADP-forming] subunit beta (Q9Z5H8; physiological direction right-to-left; by sequence model)
- Mycobacterium marinum (strain ATCC BAA-535 / M): sucC, Succinate--CoA ligase [ADP-forming] subunit beta (B2HED1; physiological direction right-to-left; by sequence model)
- Mycobacterium sp. (strain JLS): sucC, Succinate--CoA ligase [ADP-forming] subunit beta (A3Q5P5; physiological direction right-to-left; by sequence model)
- Mycobacterium sp. (strain KMS): sucC, Succinate--CoA ligase [ADP-forming] subunit beta (A1UL96; physiological direction right-to-left; by sequence model)
- Mycobacterium sp. (strain MCS): sucC, Succinate--CoA ligase [ADP-forming] subunit beta (Q1B3V2; physiological direction right-to-left; by sequence model)
- Mycobacterium tuberculosis (strain ATCC 25177 / H37Ra): sucC, Succinate--CoA ligase [ADP-forming] subunit beta (A5U0Z1; physiological direction right-to-left; by sequence model)
- Mycobacterium tuberculosis (strain ATCC 25618 / H37Rv): sucC, Succinate--CoA ligase [ADP-forming] subunit beta (P9WGC5; physiological direction right-to-left; by sequence model); sucD, Succinate--CoA ligase [ADP-forming] subunit alpha (P9WGC7; physiological direction right-to-left; by sequence model)
- Mycobacterium tuberculosis (strain CDC 1551 / Oshkosh): sucC, Succinate--CoA ligase [ADP-forming] subunit beta (P9WGC4; physiological direction right-to-left; by sequence model); sucD, Succinate--CoA ligase [ADP-forming] subunit alpha (P9WGC6; physiological direction right-to-left; by sequence model)
- Mycobacterium ulcerans (strain Agy99): sucC, Succinate--CoA ligase [ADP-forming] subunit beta (A0PWD1; physiological direction right-to-left; by sequence model)
- Mycobacteroides abscessus (strain ATCC 19977 / DSM 44196 / CCUG 20993 / CIP 104536 / JCM 13569 / NCTC 13031 / TMC 1543 / L948) (Mycobacterium abscessus): sucC, Succinate--CoA ligase [ADP-forming] subunit beta (B1MJJ0; physiological direction right-to-left; by sequence model)
- Mycolicibacterium gilvum (strain PYR-GCK) (Mycobacterium gilvum (strain PYR-GCK)): sucC, Succinate--CoA ligase [ADP-forming] subunit beta (A4T6V7; physiological direction right-to-left; by sequence model)
- Mycolicibacterium smegmatis (strain ATCC 700084 / mc(2)155) (Mycobacterium smegmatis): sucC, Succinate--CoA ligase [ADP-forming] subunit beta (A0R3M4; physiological direction right-to-left; by sequence model)
- Mycolicibacterium vanbaalenii (strain DSM 7251 / JCM 13017 / BCRC 16820 / KCTC 9966 / NRRL B-24157 / PYR-1) (Mycobacterium vanbaalenii): sucC, Succinate--CoA ligase [ADP-forming] subunit beta (A1TEP3; physiological direction right-to-left; by sequence model)
- Myxococcus xanthus (strain DK1622): sucC, Succinate--CoA ligase [ADP-forming] subunit beta (Q1D6I9; physiological direction right-to-left; by sequence model)
- Natronomonas pharaonis (strain ATCC 35678 / DSM 2160 / CIP 103997 / JCM 8858 / NBRC 14720 / NCIMB 2260 / Gabara) (Halobacterium pharaonis): sucC, Succinate--CoA ligase [ADP-forming] subunit beta (Q3INN3; physiological direction right-to-left; by sequence model)
- Nautilia profundicola (strain ATCC BAA-1463 / DSM 18972 / AmH): sucC, Succinate--CoA ligase [ADP-forming] subunit beta (B9L5I6; physiological direction right-to-left; by sequence model)
- Neisseria gonorrhoeae (strain ATCC 700825 / FA 1090): sucC, Succinate--CoA ligase [ADP-forming] subunit beta (Q5F878; physiological direction right-to-left; by sequence model)
- Neisseria gonorrhoeae (strain NCCP11945): sucC, Succinate--CoA ligase [ADP-forming] subunit beta (B4RL77; physiological direction right-to-left; by sequence model)
- Neisseria meningitidis serogroup A / serotype 4A (strain DSM 15465 / Z2491): sucC, Succinate--CoA ligase [ADP-forming] subunit beta (Q9JUT0; physiological direction right-to-left; by sequence model)
- Neisseria meningitidis serogroup B (strain ATCC BAA-335 / MC58): sucC, Succinate--CoA ligase [ADP-forming] subunit beta (Q9JZP4; physiological direction right-to-left; by sequence model)
- Neisseria meningitidis serogroup C (strain 053442): sucC, Succinate--CoA ligase [ADP-forming] subunit beta (A9M4F8; physiological direction right-to-left; by sequence model)
- Neisseria meningitidis serogroup C / serotype 2a (strain ATCC 700532 / DSM 15464 / FAM18): sucC, Succinate--CoA ligase [ADP-forming] subunit beta (A1KTM6; physiological direction right-to-left; by sequence model)
- Nitratiruptor sp. (strain SB155-2): sucC, Succinate--CoA ligase [ADP-forming] subunit beta (A6Q391; physiological direction right-to-left; by sequence model)
- Nitrobacter hamburgensis (strain DSM 10229 / NCIMB 13809 / X14): sucC, Succinate--CoA ligase [ADP-forming] subunit beta (Q1QQR3; physiological direction right-to-left; by sequence model)
- Nitrobacter winogradskyi (strain ATCC 25391 / DSM 10237 / CIP 104748 / NCIMB 11846 / Nb-255): sucC, Succinate--CoA ligase [ADP-forming] subunit beta (Q3SVK4; physiological direction right-to-left; by sequence model)
- Nocardia farcinica (strain IFM 10152): sucC, Succinate--CoA ligase [ADP-forming] subunit beta (Q5YPP8; physiological direction right-to-left; by sequence model)
- Nocardioides sp. (strain ATCC BAA-499 / JS614): sucC, Succinate--CoA ligase [ADP-forming] subunit beta (A1SMQ5; physiological direction right-to-left; by sequence model)
- Novosphingobium aromaticivorans (strain ATCC 700278 / DSM 12444 / CCUG 56034 / CIP 105152 / NBRC 16084 / F199): sucC, Succinate--CoA ligase [ADP-forming] subunit beta (Q2G3G8; physiological direction right-to-left; by sequence model)
- Opitutus terrae (strain DSM 11246 / JCM 15787 / PB90-1): sucC, Succinate--CoA ligase [ADP-forming] subunit beta (B1ZP17; physiological direction right-to-left; by sequence model)
- Orientia tsutsugamushi (strain Boryong) (Rickettsia tsutsugamushi): sucC, Succinate--CoA ligase [ADP-forming] subunit beta (A5CC52; physiological direction right-to-left; by sequence model)
- Orientia tsutsugamushi (strain Ikeda) (Rickettsia tsutsugamushi): sucC, Succinate--CoA ligase [ADP-forming] subunit beta (B3CTW0; physiological direction right-to-left; by sequence model)
- Paenarthrobacter aurescens (strain TC1): sucC, Succinate--CoA ligase [ADP-forming] subunit beta (A1R3M0; physiological direction right-to-left; by sequence model)
- Paraburkholderia phytofirmans (strain DSM 17436 / LMG 22146 / PsJN) (Burkholderia phytofirmans): sucC, Succinate--CoA ligase [ADP-forming] subunit beta (B2SYE8; physiological direction right-to-left; by sequence model)
- Paraburkholderia xenovorans (strain LB400): sucC, Succinate--CoA ligase [ADP-forming] subunit beta (Q13UH9; physiological direction right-to-left; by sequence model)
- Paracidovorax citrulli (strain AAC00-1) (Acidovorax citrulli): sucC, Succinate--CoA ligase [ADP-forming] subunit beta (A1TW81; physiological direction right-to-left; by sequence model)
- Paracoccus denitrificans (strain Pd 1222): sucC, Succinate--CoA ligase [ADP-forming] subunit beta (A1AZH7; physiological direction right-to-left; by sequence model)
- Parafrankia sp. (strain EAN1pec): sucC, Succinate--CoA ligase [ADP-forming] subunit beta (A8LAW3; physiological direction right-to-left; by sequence model)
- Paramagnetospirillum magneticum (strain ATCC 700264 / AMB-1) (Magnetospirillum magneticum): sucC, Succinate--CoA ligase [ADP-forming] subunit beta (Q2W063; physiological direction right-to-left; by sequence model)
- Parvibaculum lavamentivorans (strain DS-1 / DSM 13023 / NCIMB 13966): sucC, Succinate--CoA ligase [ADP-forming] subunit beta (A7HT39; physiological direction right-to-left; by sequence model)
- Pasteurella multocida (strain Pm70): sucC, Succinate--CoA ligase [ADP-forming] subunit beta (Q9CNZ0; physiological direction right-to-left; by sequence model)
- Pectobacterium atrosepticum (strain SCRI 1043 / ATCC BAA-672) (Erwinia carotovora subsp. atroseptica): sucC, Succinate--CoA ligase [ADP-forming] subunit beta (Q6D7G2; physiological direction right-to-left; by sequence model)
- Pectobacterium carotovorum subsp. carotovorum (strain PC1): sucC, Succinate--CoA ligase [ADP-forming] subunit beta (C6DCD6; physiological direction right-to-left; by sequence model)
- Pelagibacter ubique (strain HTCC1062): sucC, Succinate--CoA ligase [ADP-forming] subunit beta (Q4FP29; physiological direction right-to-left; by sequence model)
- Pelobacter propionicus (strain DSM 2379 / NBRC 103807 / OttBd1): sucC, Succinate--CoA ligase [ADP-forming] subunit beta (A1APQ8; physiological direction right-to-left; by sequence model)
- Pelodictyon phaeoclathratiforme (strain DSM 5477 / BU-1): sucC, Succinate--CoA ligase [ADP-forming] subunit beta (B4SEH6; physiological direction right-to-left; by sequence model)
- Persephonella marina (strain DSM 14350 / EX-H1): sucC, Succinate--CoA ligase [ADP-forming] subunit beta (C0QQH3; physiological direction right-to-left; by sequence model)
- Phenylobacterium zucineum (strain HLK1): sucC, Succinate--CoA ligase [ADP-forming] subunit beta (B4RCH3; physiological direction right-to-left; by sequence model)
- Photobacterium profundum (strain SS9): sucC, Succinate--CoA ligase [ADP-forming] subunit beta (Q6LTB5; physiological direction right-to-left; by sequence model)
- Photorhabdus laumondii subsp. laumondii (strain DSM 15139 / CIP 105565 / TT01) (Photorhabdus luminescens subsp. laumondii): sucC, Succinate--CoA ligase [ADP-forming] subunit beta (Q7N6V5; physiological direction right-to-left; by sequence model)
- Polaromonas naphthalenivorans (strain CJ2): sucC, Succinate--CoA ligase [ADP-forming] subunit beta (A1VUC0; physiological direction right-to-left; by sequence model)
- Polaromonas sp. (strain JS666 / ATCC BAA-500): sucC, Succinate--CoA ligase [ADP-forming] subunit beta (Q122H7; physiological direction right-to-left; by sequence model)
- Polynucleobacter asymbioticus (strain DSM 18221 / CIP 109841 / QLW-P1DMWA-1) (Polynucleobacter necessarius subsp. asymbioticus): sucC, Succinate--CoA ligase [ADP-forming] subunit beta (A4SZY0; physiological direction right-to-left; by sequence model)
- Polynucleobacter necessarius subsp. necessarius (strain STIR1): sucC, Succinate--CoA ligase [ADP-forming] subunit beta (B1XRZ4; physiological direction right-to-left; by sequence model)
- Prosthecochloris aestuarii (strain DSM 271 / SK 413): sucC, Succinate--CoA ligase [ADP-forming] subunit beta (B4S612; physiological direction right-to-left; by sequence model)
- Proteus mirabilis (strain HI4320): sucC, Succinate--CoA ligase [ADP-forming] subunit beta (B4ESR1; physiological direction right-to-left; by sequence model)
- Protochlamydia amoebophila (strain UWE25): sucC, Succinate--CoA ligase [ADP-forming] subunit beta (Q6MBM7; physiological direction right-to-left; by sequence model)
- Pseudarthrobacter chlorophenolicus (strain ATCC 700700 / DSM 12829 / CIP 107037 / JCM 12360 / KCTC 9906 / NCIMB 13794 / A6) (Arthrobacter chlorophenolicus): sucC, Succinate--CoA ligase [ADP-forming] subunit beta (B8HDC2; physiological direction right-to-left; by sequence model)
- Pseudoalteromonas atlantica (strain T6c / ATCC BAA-1087): sucC, Succinate--CoA ligase [ADP-forming] subunit beta (Q15UW6; physiological direction right-to-left; by sequence model)
- Pseudoalteromonas translucida (strain TAC 125): sucC, Succinate--CoA ligase [ADP-forming] subunit beta (Q3IGW5; physiological direction right-to-left; by sequence model)
- Pseudomonas aeruginosa (strain LESB58): sucC, Succinate--CoA ligase [ADP-forming] subunit beta (B7UVD3; physiological direction right-to-left; by sequence model)
- Pseudomonas aeruginosa (strain UCBPP-PA14): sucC, Succinate--CoA ligase [ADP-forming] subunit beta (Q02K73; physiological direction right-to-left; by sequence model)
- Pseudomonas entomophila (strain DSM 28517 / CCUG 61470 / CECT 7985 / L48): sucC, Succinate--CoA ligase [ADP-forming] subunit beta (Q1I7L3; physiological direction right-to-left; by sequence model)
- Pseudomonas fluorescens (strain ATCC BAA-477 / NRRL B-23932 / Pf-5): sucC, Succinate--CoA ligase [ADP-forming] subunit beta (Q4KFY6; physiological direction right-to-left; by sequence model)
- Pseudomonas fluorescens (strain Pf0-1): sucC, Succinate--CoA ligase [ADP-forming] subunit beta (Q3KFU6; physiological direction right-to-left; by sequence model)
- Pseudomonas fluorescens (strain SBW25): sucC, Succinate--CoA ligase [ADP-forming] subunit beta (C3K6N0; physiological direction right-to-left; by sequence model)
